2-acetyl-4-(3-acetyl-2,4,6-trihydroxy-5-methylphenyl)-3,5-dihydroxy-4-methylcyclohexa-2,5-dien-1-one (cpd25773) in ModelSEED biochemistry

formula C18H16O8, charge -2, mass 362.0; SMILES CC(=O)C1=C([O-])C(C)(c2c(O)c(C)c(O)c(C(C)=O)c2O)C(=O)[CH-]C1=O; InChIKey QIIFXNGKEABLII-UHFFFAOYSA-M

Synonyms: hydratedusnate

MetaCyc CPD-9639

Formed in:
- 2 methylphoracetophenone <=> 4 H+ + 2-acetyl-4-(3-acetyl-2,4,6-trihydroxy-5-methylphenyl)-3,5-dihydroxy-4-methylcyclohexa-2,5-dien-1-one (rxn25378)
Consumed in:
- H+ + 2-acetyl-4-(3-acetyl-2,4,6-trihydroxy-5-methylphenyl)-3,5-dihydroxy-4-methylcyclohexa-2,5-dien-1-one => H2O + (S)-usnate (rxn25379)